MNXR168904: reaction in the MetaNetX namespace

Reaction: acetyl-[ACP] (MNXM1091235) + adenosine 3',5'-bisphosphate (MNXM1103458) = apo-[ACP] (MNXM1091286) + acetyl-CoA (MNXM1104266)
Not balanced or not checked.

The same reaction in each source database:
- Rhea 46564: apo-[ACP] + acetyl-CoA = acetyl-[ACP] + adenosine 3',5'-bisphosphate + H(+)
